E.F.G complex

Organism: Homo sapiens

Subunits
Small nuclear ribonucleoprotein E (SNRPE, UniProt P62304). Core component of the spliceosomal U1, U2, U4 and U5 small nuclear ribonucleoproteins (snRNPs), the building blocks of the spliceosome. Thereby, plays an important role in the splicing of cellular pre-mRNAs. Most spliceosomal snRNPs contain a common set of Sm proteins SNRPB, SNRPD1, SNRPD2, SNRPD3, SNRPE, SNRPF and SNRPG that assemble in an heptameric protein ring on the Sm site of the small nuclear RNA to form the core snRNP. As part of the U7 snRNP it is involved in histone 3'-end processing. May indirectly play a role in hair development.
Small nuclear ribonucleoprotein F (SNRPF, UniProt P62306). Core component of the spliceosomal U1, U2, U4 and U5 small nuclear ribonucleoproteins (snRNPs), the building blocks of the spliceosome. Thereby, plays an important role in the splicing of cellular pre-mRNAs. Most spliceosomal snRNPs contain a common set of Sm proteins SNRPB, SNRPD1, SNRPD2, SNRPD3, SNRPE, SNRPF and SNRPG that assemble in an heptameric protein ring on the Sm site of the small nuclear RNA to form the core snRNP. As part of the U7 snRNP it is involved in histone 3'-end processing.
Small nuclear ribonucleoprotein G (SNRPG, UniProt P62308). Core component of the spliceosomal U1, U2, U4 and U5 small nuclear ribonucleoproteins (snRNPs), the building blocks of the spliceosome. Thereby, plays an important role in the splicing of cellular pre-mRNAs. Most spliceosomal snRNPs contain a common set of Sm proteins SNRPB, SNRPD1, SNRPD2, SNRPD3, SNRPE, SNRPF and SNRPG that assemble in an heptameric protein ring on the Sm site of the small nuclear RNA to form the core snRNP. Appears to function in the U7 snRNP complex that is involved in histone 3'-end processing.